Signaling events mediated by Hepatocyte Growth Factor Receptor (c-Met)

Organism: Homo sapiens
Source: NCI-Nature Pathway Interaction Database met_pathway

Outcomes:
- apoptosis: inhibited by: BAD {inactive, O-phospho-L-serine at 112, O-phospho-L-serine at 136}
- translational initiation: positive regulators: 4E-BP1/eIF4E {inactive, form 1}
- lamellipodium assembly: positive regulators: PAK1 {active}
- positive regulation of NF-kappaB transcription factor activity: positive regulators: RAF1 {active, O-phospho-L-threonine at 269, O-phospho-L-serine at 338}
- ruffle organization: positive regulators: Arp2/3 complex {active}
- positive regulation of tyrosine phosphorylation of STAT protein: positive regulators: HGF(dimer)/MET(dimer) {active, form 1}

Steps (the source gives no order; links and order are inferred where one step's product is used by another):

(1) Complex assembly
Reaction: 2 HGF [extracellular region] + 2 MET [integral to membrane] → HGF(dimer)/MET(dimer) {active, form 1} [integral to membrane]
Where:
  HGF = complex of HGF alpha, HGF beta
  MET = complex of MET receptor Beta, MET receptor Alpha
  HGF(dimer)/MET(dimer) {active, form 1} = complex of 2 MET receptor Beta {O4'-phospho-L-tyrosine at 1003, O4'-phospho-L-tyrosine at 1234, O4'-phospho-L-tyrosine at 1235, O4'-phospho-L-tyrosine at 1349, O4'-phospho-L-tyrosine at 1356}, 2 HGF alpha, 2 MET receptor Alpha, 2 HGF beta
Evidence (PubMed): 1827664, 2005882, 1655405, 8380735, 1846706, 16537482, 2541345, 9886295, 1655790, 2554238
Leads to: step 26, step 38, step 32, step 34, step 39, step 36, step 49, step 40, step 18, step 21, step 41, step 29, step 22, step 42, step 11, step 3, step 15, step 43, step 44, positive regulation of tyrosine phosphorylation of STAT protein

(2) Complex assembly
Reaction: 2 HGF [extracellular region] + MET/beta catenin [integral to membrane] → beta catenin (CTNNB1) {O4'-phospho-L-tyrosine at 654, O4'-phospho-L-tyrosine at 670} + HGF(dimer)/MET(dimer) {active, form 1} [integral to membrane]
Where:
  MET/beta catenin = complex of MET receptor Beta, MET receptor Alpha, beta catenin (CTNNB1)
Evidence (PubMed): 11929826, 16952352
Leads to: step 26, step 38, step 32, step 34, step 39, step 36, step 49, step 40, step 18, step 21, step 41, step 29, step 22, step 42, step 11, step 3, step 15, step 43, step 44, positive regulation of tyrosine phosphorylation of STAT protein

(3)
Reaction: Src → Src {active, O4'-phospho-L-tyrosine at 419}
Catalysed by: HGF(dimer)/MET(dimer) {active, form 1} [integral to membrane]
Evidence (PubMed): 16620780, 7513258, 17055484
Leads to: step 4, step 9, step 10, step 50

(4)
Reaction: FAK (PTK2) → FAK (PTK2) {active, O4'-phospho-L-tyrosine at 925}
Catalysed by: Src {active, O4'-phospho-L-tyrosine at 419}
Evidence (PubMed): 9748249
Leads to: step 6, step 8, step 5

(5)
Reaction: PI3K {form 2} → PI3K {active, form 1} [plasma membrane]
Catalysed by: FAK (PTK2) {active, O4'-phospho-L-tyrosine at 925}
Where:
  PI3K {form 2} = complex of P110-alpha (PIK3CA), PIK3R1
  PI3K {active, form 1} = complex of P110-alpha (PIK3CA), PIK3R1
Evidence (PubMed): 15494312
Leads to: step 67, step 74, step 75, step 47

(6) Complex assembly
Reaction: GRB2/SOS1 {form 1} [cytoplasm] + FAK (PTK2) {active, O4'-phospho-L-tyrosine at 925} → FAK/GRB2/SOS1 {active} [cytoplasm]
Where:
  GRB2/SOS1 {form 1} = complex of Grb2, SOS1
  FAK/GRB2/SOS1 {active} = complex of SOS1 {active}, Grb2, FAK (PTK2) {active, O4'-phospho-L-tyrosine at 925}
Evidence (PubMed): 9748249, 10713050, 14636584
Leads to: step 7

(7)
Reaction: HRAS/GDP {inactive} + GTP → GDP + HRAS/GTP {active} [plasma membrane]
Catalysed by: FAK/GRB2/SOS1 {active} [cytoplasm]
Where:
  HRAS/GDP {inactive} = complex of GDP, HRAS
  HRAS/GTP {active} = complex of HRAS, GTP
Evidence (PubMed): 9748249

(8)
Inputs: FAK (PTK2) {active, O4'-phospho-L-tyrosine at 925}

(9) Complex assembly
Reaction: E-cadherin/beta catenin/alpha cateninNUMB/Par3/Par6/Atypical PKCs → NUMB/Atypical PKCs/Par6 [cytoplasm] + E-cadherin/beta catenin/alpha catenin/Par3
Catalysed by: Src {active, O4'-phospho-L-tyrosine at 419}
Where:
  E-cadherin/beta catenin/alpha cateninNUMB/Par3/Par6/Atypical PKCs = complex of PAR3 (F2RL2), NUMB, E-cadherin (CDH1), alpha catenin (CTNNA1), beta catenin (CTNNB1), Atypical PKCs, Par6 (PARD6A)
  Atypical PKCs = any of PKC iota (PRKCI), PKC zeta (PRKCZ)
  NUMB/Atypical PKCs/Par6 = complex of NUMB, Atypical PKCs, Par6 (PARD6A)
  E-cadherin/beta catenin/alpha catenin/Par3 = complex of PAR3 (F2RL2), E-cadherin (CDH1), alpha catenin (CTNNA1), beta catenin (CTNNB1)
Evidence (PubMed): 19609305

(10)
Reaction: paxillin (PXN) → paxillin (PXN) {O4'-phospho-L-tyrosine at 18} [focal adhesion]
Catalysed by: Src {active, O4'-phospho-L-tyrosine at 419}
Evidence (PubMed): 11784715, 14636584

(11)
Reaction: CDC42/GDP {inactive} + GTP → CDC42/GTP {active} [plasma membrane] + GDP
Catalysed by: HGF(dimer)/MET(dimer) {active, form 1} [integral to membrane]
Where:
  CDC42/GDP {inactive} = complex of CDC42, GDP
  CDC42/GTP {active} = complex of CDC42, GTP
Evidence (PubMed): 10793146
Leads to: step 12, step 13, step 14, positive regulation of NF-kappaB transcription factor activity

(12)
Reaction: MEKK1 (MAP3K1) → MEKK1 (MAP3K1) {active, O-phospho-L-threonine at 1400, O-phospho-L-threonine at 1412}
Catalysed by: CDC42/GTP {active} [plasma membrane]
Evidence (PubMed): 9487126
Leads to: step 69

(13)
Reaction: PAK1 → PAK1 {active, O-phospho-L-serine at 199, O-phospho-L-serine at 204}
Catalysed by: CDC42/GTP {active} [plasma membrane]
Evidence (PubMed): 19628037

(14)
Reaction: PAK2 → PAK2 {active, O-phospho-L-serine at 192, O-phospho-L-serine at 197}
Catalysed by: CDC42/GTP {active} [plasma membrane]
Evidence (PubMed): 19628037

(15) Complex assembly
Reaction: HGF(dimer)/MET(dimer) {active, form 1} [integral to membrane] + GRB2/GAB1 → HGF(dimer)/MET(dimer)/GRB2/GAB1 {active} [integral to membrane]
Where:
  GRB2/GAB1 = complex of GAB1, Grb2
  HGF(dimer)/MET(dimer)/GRB2/GAB1 {active} = complex of GAB1 {O4'-phospho-L-tyrosine at 407, O4'-phospho-L-tyrosine at 447, O4'-phospho-L-tyrosine at 472, O4'-phospho-L-tyrosine at 589, O4'-phospho-L-tyrosine at 627, O4'-phospho-L-tyrosine at 659}, 2 MET receptor Beta {O4'-phospho-L-tyrosine at 1003, O4'-phospho-L-tyrosine at 1234, O4'-phospho-L-tyrosine at 1235, O4'-phospho-L-tyrosine at 1349, O4'-phospho-L-tyrosine at 1356}, 2 HGF alpha, 2 MET receptor Alpha, 2 HGF beta, Grb2
Evidence (PubMed): 9252406, 17881575, 10871282
Leads to: step 16

(16) Complex assembly
Reaction: HGF(dimer)/MET(dimer)/GRB2/GAB1 {active} [integral to membrane] + SHP2 (PTPN11) {inactive} [cytoplasm] → HGF(dimer)/MET(dimer)/GRB2/GAB1/SHP2 {active} [integral to membrane]
Where:
  HGF(dimer)/MET(dimer)/GRB2/GAB1/SHP2 {active} = complex of GAB1 {O4'-phospho-L-tyrosine at 407, O4'-phospho-L-tyrosine at 447, O4'-phospho-L-tyrosine at 472, O4'-phospho-L-tyrosine at 589, O4'-phospho-L-tyrosine at 627, O4'-phospho-L-tyrosine at 659}, 2 MET receptor Beta {O4'-phospho-L-tyrosine at 1003, O4'-phospho-L-tyrosine at 1234, O4'-phospho-L-tyrosine at 1235, O4'-phospho-L-tyrosine at 1349, O4'-phospho-L-tyrosine at 1356}, 2 HGF alpha, 2 MET receptor Alpha, 2 HGF beta, SHP2 (PTPN11) {active}, Grb2
Evidence (PubMed): 11046147, 10871282
Leads to: step 17

(17)
Reaction: Erk1-2 [cytoplasm] → Erk1-2-active (MAPK3) {active}
Catalysed by: HGF(dimer)/MET(dimer)/GRB2/GAB1/SHP2 {active} [integral to membrane]
Where:
  Erk1-2 = any of Erk1 (MAPK3), Erk2 (MAPK1)
  Erk1-2-active (MAPK3) {active} = any of Erk1 (MAPK3) {active, O-phospho-L-threonine at 201, O4'-phospho-L-tyrosine at 203}, Erk2 (MAPK1) {active, O-phospho-L-threonine at 182, O4'-phospho-L-tyrosine at 184}
Evidence (PubMed): 11046147, 10871282
Leads to: step 82, step 83, step 84, step 80, step 85

(18) Complex assembly
Reaction: HGF(dimer)/MET(dimer) {active, form 1} [integral to membrane] + GAB1/N-WASP → HGF(dimer)/MET(dimer)/GAB1/N-WASP {active} [integral to membrane]
Where:
  GAB1/N-WASP = complex of N-WASP (WASL), GAB1
  HGF(dimer)/MET(dimer)/GAB1/N-WASP {active} = complex of 2 MET receptor Beta {O4'-phospho-L-tyrosine at 1003, O4'-phospho-L-tyrosine at 1234, O4'-phospho-L-tyrosine at 1235, O4'-phospho-L-tyrosine at 1349, O4'-phospho-L-tyrosine at 1356}, 2 HGF alpha, 2 MET receptor Alpha, N-WASP (WASL), GAB1 {O4'-phospho-L-tyrosine at 407}, 2 HGF beta
Evidence (PubMed): 20332103
Leads to: step 19

(19) Complex assembly
Reaction: NCK1-2 + HGF(dimer)/MET(dimer)/GAB1/N-WASP {active} [integral to membrane] → HGF(dimer)/MET(dimer)/GAB1/N-WASP/NCK1-2 {active} [integral to membrane]
Where:
  NCK1-2 = any of NCK2, NCK1
  HGF(dimer)/MET(dimer)/GAB1/N-WASP/NCK1-2 {active} = complex of N-WASP (WASL) {active}, 2 MET receptor Beta {O4'-phospho-L-tyrosine at 1003, O4'-phospho-L-tyrosine at 1234, O4'-phospho-L-tyrosine at 1235, O4'-phospho-L-tyrosine at 1349, O4'-phospho-L-tyrosine at 1356}, 2 HGF alpha, NCK1-2, 2 MET receptor Alpha, GAB1 {O4'-phospho-L-tyrosine at 407}, 2 HGF beta
Evidence (PubMed): 20332103
Leads to: step 20

(20)
Reaction: Arp2/3 complex → Arp2/3 complex {active}
Catalysed by: HGF(dimer)/MET(dimer)/GAB1/N-WASP/NCK1-2 {active} [integral to membrane]
Evidence (PubMed): 20332103
Leads to: ruffle organization

(21) Complex assembly
Reaction: p130 Cas/Crk → p130 CAS (BCAR1) + Crk [cytoplasm]
Catalysed by: HGF(dimer)/MET(dimer) {active, form 1} [integral to membrane]
Where:
  p130 Cas/Crk = complex of Crk, p130 CAS (BCAR1) {O4'-phospho-L-tyrosine}
Evidence (PubMed): 10970810, 11146548, 10618718
Leads to: step 56

(22) Transport
Reaction: HGF(dimer)/MET(dimer) {active, form 1} [integral to membrane] → HGF(dimer)/MET(dimer) {active, form 1} [nucleus]
Catalysed by: importin beta (KPNB1) | GAB1
Evidence (PubMed): 18073207
Leads to: step 23

(23)
Reaction: PLCgamma1 (PLCG1) → PLCgamma1 (PLCG1) {active} [nucleus]
Catalysed by: HGF(dimer)/MET(dimer) {active, form 1} [nucleus]
Evidence (PubMed): 18073207
Leads to: step 24

(24)
Reaction: PI-4-5-P2 → IP3 + DAG
Catalysed by: PLCgamma1 (PLCG1) {active} [nucleus]
Evidence (PubMed): 18073207
Leads to: step 25

(25) Transport
Reaction: Ca2+ → Ca2+ [nucleus]
Catalysed by: IP3
Evidence (PubMed): 18073207

(26) Complex assembly
Reaction: HGF(dimer)/MET(dimer) {active, form 1} [integral to membrane] + p52 SHC (SHC1) → HGF(dimer)/MET(dimer)/p52 SHC {active} [integral to membrane]
Where:
  HGF(dimer)/MET(dimer)/p52 SHC {active} = complex of p52 SHC (SHC1) {O4'-phospho-L-tyrosine at 317}, 2 MET receptor Beta {O4'-phospho-L-tyrosine at 1003, O4'-phospho-L-tyrosine at 1234, O4'-phospho-L-tyrosine at 1235, O4'-phospho-L-tyrosine at 1349, O4'-phospho-L-tyrosine at 1356}, 2 HGF alpha, 2 MET receptor Alpha, 2 HGF beta
Evidence (PubMed): 7731718, 11896612
Leads to: step 27

(27) Complex assembly
Reaction: GRB2/SOS1 {form 1} [cytoplasm] + HGF(dimer)/MET(dimer)/p52 SHC {active} [integral to membrane] → HGF(dimer)/MET(dimer)/p52 SHC/GRB2/SOS1 {active} [integral to membrane]
Where:
  HGF(dimer)/MET(dimer)/p52 SHC/GRB2/SOS1 {active} = complex of p52 SHC (SHC1) {O4'-phospho-L-tyrosine at 317}, 2 MET receptor Beta {O4'-phospho-L-tyrosine at 1003, O4'-phospho-L-tyrosine at 1234, O4'-phospho-L-tyrosine at 1235, O4'-phospho-L-tyrosine at 1349, O4'-phospho-L-tyrosine at 1356}, 2 HGF alpha, 2 MET receptor Alpha, SOS1 {active}, 2 HGF beta, Grb2
Evidence (PubMed): 7731718
Leads to: step 28

(28)
Reaction: HRAS/GDP {inactive} + GTP → GDP + HRAS/GTP {active} [plasma membrane]
Catalysed by: HGF(dimer)/MET(dimer)/p52 SHC/GRB2/SOS1 {active} [integral to membrane]
Evidence (PubMed): 7731718

(29)
Reaction: HGF(dimer)/MET(dimer) {active, form 1} → HGF(dimer)/MET(dimer) {active, form 3}
Location: integral to membrane
Catalysed by: CBL(dimer) {active}
Where:
  HGF(dimer)/MET(dimer) {active, form 3} = complex of 2 HGF alpha, 2 MET receptor Alpha, 2 HGF beta, 2 MET receptor Beta {ubiquitination, O4'-phospho-L-tyrosine at 1003, O4'-phospho-L-tyrosine at 1234, O4'-phospho-L-tyrosine at 1235, O4'-phospho-L-tyrosine at 1349, O4'-phospho-L-tyrosine at 1356}
  CBL(dimer) {active} = complex of 2 Cbl {O4'-phospho-L-tyrosine}
Evidence (PubMed): 11741535, 17635922
Leads to: step 30

(30) Transport
Reaction: HGF(dimer)/MET(dimer) {active, form 3} [integral to membrane] → HGF(dimer)/MET(dimer) {active, form 3} [endosome]
Catalysed by: CIN85/Endophilin/CBL
Where:
  CIN85/Endophilin/CBL = complex of CIN85 (SH3KBP1), Cbl, Endophilin (SH3GL2)
Evidence (PubMed): 11894096
Leads to: step 31

(31) Transport
Reaction: HGF(dimer)/MET(dimer) {active, form 3} [endosome] → HGF(dimer)/MET(dimer) {active, form 3} [lysosome]
Catalysed by: HGS {active}
Evidence (PubMed): 16227611, 12686592

(32) Complex assembly
Reaction: HGF(dimer)/MET(dimer) {active, form 1} [integral to membrane] + Grb2 → HGF(dimer)/MET(dimer)/GRB2 {active} [integral to membrane]
Where:
  HGF(dimer)/MET(dimer)/GRB2 {active} = complex of 2 MET receptor Beta {O4'-phospho-L-tyrosine at 1003, O4'-phospho-L-tyrosine at 1234, O4'-phospho-L-tyrosine at 1235, O4'-phospho-L-tyrosine at 1349, O4'-phospho-L-tyrosine at 1356}, 2 HGF alpha, 2 MET receptor Alpha, 2 HGF beta, Grb2
Evidence (PubMed): 19109251
Leads to: step 33

(33) Complex assembly
Reaction: HGF(dimer)/MET(dimer)/GRB2 {active} [integral to membrane] + EPS15 → HGF(dimer)/MET(dimer)/GRB2/EPS15 {active} [integral to membrane]
Where:
  HGF(dimer)/MET(dimer)/GRB2/EPS15 {active} = complex of 2 MET receptor Beta {O4'-phospho-L-tyrosine at 1003, O4'-phospho-L-tyrosine at 1234, O4'-phospho-L-tyrosine at 1235, O4'-phospho-L-tyrosine at 1349, O4'-phospho-L-tyrosine at 1356}, 2 HGF alpha, 2 MET receptor Alpha, EPS15 {O4'-phospho-L-tyrosine, ubiquitination}, 2 HGF beta, Grb2
Evidence (PubMed): 19109251

(34) Complex assembly
Reaction: RANBP9/SOS1 [cytoplasm] + HGF(dimer)/MET(dimer) {active, form 1} [integral to membrane] + RANBP10 → HGF(dimer)/MET(dimer)/RANBP10 [integral to membrane] + HGF(dimer)/MET(dimer)/RANBP9/SOS1 {active} [integral to membrane]
Where:
  RANBP9/SOS1 = complex of RANBP9, SOS1
  HGF(dimer)/MET(dimer)/RANBP10 = complex of 2 MET receptor Beta {O4'-phospho-L-tyrosine at 1003, O4'-phospho-L-tyrosine at 1234, O4'-phospho-L-tyrosine at 1235, O4'-phospho-L-tyrosine at 1349, O4'-phospho-L-tyrosine at 1356}, 2 HGF alpha, RANBP10, 2 MET receptor Alpha, 2 HGF beta
  HGF(dimer)/MET(dimer)/RANBP9/SOS1 {active} = complex of 2 MET receptor Beta {O4'-phospho-L-tyrosine at 1003, O4'-phospho-L-tyrosine at 1234, O4'-phospho-L-tyrosine at 1235, O4'-phospho-L-tyrosine at 1349, O4'-phospho-L-tyrosine at 1356}, 2 HGF alpha, 2 MET receptor Alpha, SOS1 {active}, 2 HGF beta, RANBP9
Evidence (PubMed): 14684163, 12147692
Leads to: step 35

(35)
Reaction: HRAS/GDP {inactive} + GTP → GDP + HRAS/GTP {active} [plasma membrane]
Catalysed by: HGF(dimer)/MET(dimer)/RANBP9/SOS1 {active} [integral to membrane]
Evidence (PubMed): 12147692

(36) Complex assembly
Reaction: HGF(dimer)/MET(dimer) {active, form 1} [integral to membrane] + GRB2/SOS1 {form 1} [cytoplasm] → HGF(dimer)/MET(dimer)/GRB2/SOS1 {active} [integral to membrane]
Inhibited by: MET/MUC20 {inactive}
Where:
  HGF(dimer)/MET(dimer)/GRB2/SOS1 {active} = complex of 2 MET receptor Beta {O4'-phospho-L-tyrosine at 1003, O4'-phospho-L-tyrosine at 1234, O4'-phospho-L-tyrosine at 1235, O4'-phospho-L-tyrosine at 1349, O4'-phospho-L-tyrosine at 1356}, 2 HGF alpha, 2 MET receptor Alpha, SOS1 {active}, 2 HGF beta, Grb2
  MET/MUC20 {inactive} = complex of MET receptor Beta, MUC20, MET receptor Alpha
Evidence (PubMed): 7513258, 15314156
Leads to: step 37

(37)
Reaction: HRAS/GDP {inactive} + GTP → GDP + HRAS/GTP {active} [plasma membrane]
Catalysed by: HGF(dimer)/MET(dimer)/GRB2/SOS1 {active} [integral to membrane]
Evidence (PubMed): 8387483, 7513258, 10871282

(38) Complex assembly
Reaction: GAB2 + HGF(dimer)/MET(dimer) {active, form 1} [integral to membrane] → HGF(dimer)/MET(dimer)/GAB2 {active} [integral to membrane]
Where:
  HGF(dimer)/MET(dimer)/GAB2 {active} = complex of 2 MET receptor Beta {O4'-phospho-L-tyrosine at 1003, O4'-phospho-L-tyrosine at 1234, O4'-phospho-L-tyrosine at 1235, O4'-phospho-L-tyrosine at 1349, O4'-phospho-L-tyrosine at 1356}, 2 HGF alpha, 2 MET receptor Alpha, GAB2, 2 HGF beta
Evidence (PubMed): 12058075, 17894413

(39)
Reaction: HGF(dimer)/MET(dimer) {active, form 1} → HGF(dimer)/MET(dimer) {inactive, form 1}
Location: integral to membrane
Catalysed by: TCPTP p45 (PTPN2) {active}
Where:
  HGF(dimer)/MET(dimer) {inactive, form 1} = complex of 2 HGF alpha, 2 MET receptor Beta, 2 MET receptor Alpha, 2 HGF beta
Evidence (PubMed): 18819921

(40) Complex assembly
Reaction: HGF(dimer)/MET(dimer) {active, form 1} [integral to membrane] + SHIP [cytoplasm] → HGF(dimer)/MET(dimer)/SHIP {active} [integral to membrane]
Where:
  HGF(dimer)/MET(dimer)/SHIP {active} = complex of 2 MET receptor Beta {O4'-phospho-L-tyrosine at 1003, O4'-phospho-L-tyrosine at 1234, O4'-phospho-L-tyrosine at 1235, O4'-phospho-L-tyrosine at 1349, O4'-phospho-L-tyrosine at 1356}, 2 HGF alpha, 2 MET receptor Alpha, 2 HGF beta, SHIP {active}
Evidence (PubMed): 11896575, 11069926

(41)
Reaction: HGF(dimer)/MET(dimer) {active, form 1} → HGF(dimer)/MET(dimer) {inactive, form 1}
Location: integral to membrane
Catalysed by: PTP1B (PTPN1) {active}
Evidence (PubMed): 18819921

(42) Complex assembly
Reaction: SHIP2 (INPPL1) [cytoplasm] + HGF(dimer)/MET(dimer) {active, form 1} [integral to membrane] → HGF(dimer)/MET(dimer)/SHIP2 {active} [integral to membrane]
Where:
  HGF(dimer)/MET(dimer)/SHIP2 {active} = complex of 2 MET receptor Beta {O4'-phospho-L-tyrosine at 1003, O4'-phospho-L-tyrosine at 1234, O4'-phospho-L-tyrosine at 1235, O4'-phospho-L-tyrosine at 1349, O4'-phospho-L-tyrosine at 1356}, 2 HGF alpha, 2 MET receptor Alpha, 2 HGF beta, SHIP2 (INPPL1) {active}
Evidence (PubMed): 15735664

(43)
Reaction: HGF(dimer)/MET(dimer) {active, form 1} → HGF(dimer)/MET(dimer) {inactive, form 2}
Location: integral to membrane
Catalysed by: DEP1 (PTPRJ) {active}
Where:
  HGF(dimer)/MET(dimer) {inactive, form 2} = complex of 2 MET receptor Beta {O4'-phospho-L-tyrosine at 1234, O4'-phospho-L-tyrosine at 1235}, 2 HGF alpha, 2 MET receptor Alpha, 2 HGF beta
Evidence (PubMed): 12475979

(44) Complex assembly
Inputs: HGF(dimer)/MET(dimer) {active, form 1}
Location: integral to membrane

(45)
Reaction: PI3K {form 2} → PI3K {active, form 1}
Location: plasma membrane
Catalysed by: HGF(dimer)/MET(dimer)/GAB1 {active, form 4} [integral to membrane]
Where:
  HGF(dimer)/MET(dimer)/GAB1 {active, form 4} = complex of 2 MET receptor Beta {O4'-phospho-L-tyrosine at 1003, O4'-phospho-L-tyrosine at 1234, O4'-phospho-L-tyrosine at 1235, O4'-phospho-L-tyrosine at 1349, O4'-phospho-L-tyrosine at 1356}, GAB1 {O4'-phospho-L-tyrosine}, 2 HGF alpha, 2 MET receptor Alpha, 2 HGF beta
Evidence (PubMed): 11896055, 7513258, 17881575, 11445578, 1718989
Leads to: step 67, step 74, step 75, step 47

(46)
Reaction: PI3K {form 2} → PI3K {active, form 1}
Location: plasma membrane
Catalysed by: HRAS/GTP {active}
Evidence (PubMed): 9668053, 9693375, 7499247
Leads to: step 67, step 74, step 75, step 47

(47)
Reaction: PI-4-5-P2 → PI-3-4-5-P3
Location: plasma membrane
Catalysed by: PI3K {active, form 1}
Evidence (PubMed): 12951049
Leads to: step 60, step 48, step 62

(48) Transport
Reaction: GAB1 [cytoplasm] → GAB1 [plasma membrane]
Catalysed by: PI-3-4-5-P3 [plasma membrane]
Evidence (PubMed): 10022866, 10531383
Leads to: step 49

(49) Complex assembly
Reaction: HGF(dimer)/MET(dimer) {active, form 1} [integral to membrane] + GAB1 [plasma membrane] → HGF(dimer)/MET(dimer)/GAB1 {active, form 2} [integral to membrane]
Where:
  HGF(dimer)/MET(dimer)/GAB1 {active, form 2} = complex of GAB1 {O4'-phospho-L-tyrosine at 407, O4'-phospho-L-tyrosine at 447, O4'-phospho-L-tyrosine at 472, O4'-phospho-L-tyrosine at 589, O4'-phospho-L-tyrosine at 627, O4'-phospho-L-tyrosine at 659}, 2 MET receptor Beta {O4'-phospho-L-tyrosine at 1003, O4'-phospho-L-tyrosine at 1234, O4'-phospho-L-tyrosine at 1235, O4'-phospho-L-tyrosine at 1349, O4'-phospho-L-tyrosine at 1356}, 2 HGF alpha, MET receptor Alpha, MET receptor Alpha, 2 HGF beta
Evidence (PubMed): 8906793, 19881549, 17881575, 10995442, 12058075, 10871282
Leads to: step 58, step 53, step 56, step 84, step 59, step 50

(50)
Reaction: HGF(dimer)/MET(dimer)/GAB1 {active, form 2} → HGF(dimer)/MET(dimer)/GAB1 {active, form 3}
Location: integral to membrane
Catalysed by: Src {active, O4'-phospho-L-tyrosine at 419}
Inhibited by: HGF(dimer)/MET(dimer)/GAB1/SHP2 {active}
Where:
  HGF(dimer)/MET(dimer)/GAB1 {active, form 3} = complex of 2 MET receptor Beta {O4'-phospho-L-tyrosine at 1003, O4'-phospho-L-tyrosine at 1234, O4'-phospho-L-tyrosine at 1235, O4'-phospho-L-tyrosine at 1349, O4'-phospho-L-tyrosine at 1356}, 2 HGF alpha, MET receptor Alpha, MET receptor Alpha, 2 HGF beta, GAB1 {O4'-phospho-L-tyrosine at 242, O4'-phospho-L-tyrosine at 259, O4'-phospho-L-tyrosine at 317, O4'-phospho-L-tyrosine at 373, O4'-phospho-L-tyrosine at 407, O4'-phospho-L-tyrosine at 447, O4'-phospho-L-tyrosine at 472, O4'-phospho-L-tyrosine at 589, O4'-phospho-L-tyrosine at 627, O4'-phospho-L-tyrosine at 659}
  HGF(dimer)/MET(dimer)/GAB1/SHP2 {active} = complex of 2 MET receptor Beta {O4'-phospho-L-tyrosine at 1003, O4'-phospho-L-tyrosine at 1234, O4'-phospho-L-tyrosine at 1235, O4'-phospho-L-tyrosine at 1349, O4'-phospho-L-tyrosine at 1356}, 2 HGF alpha, MET receptor Alpha, MET receptor Alpha, 2 HGF beta, SHP2 (PTPN11) {active}, GAB1 {O4'-phospho-L-tyrosine at 242, O4'-phospho-L-tyrosine at 259, O4'-phospho-L-tyrosine at 317, O4'-phospho-L-tyrosine at 373, O4'-phospho-L-tyrosine at 407, O4'-phospho-L-tyrosine at 447, O4'-phospho-L-tyrosine at 472, O4'-phospho-L-tyrosine at 589, O4'-phospho-L-tyrosine at 627, O4'-phospho-L-tyrosine at 659}
Evidence (PubMed): 19881549, 12941962
Leads to: step 51

(51) Complex assembly
Reaction: HGF(dimer)/MET(dimer)/GAB1 {active, form 3} [integral to membrane] + SHP2 (PTPN11) {inactive} [cytoplasm] → HGF(dimer)/MET(dimer)/GAB1/SHP2 {active} [integral to membrane]
Evidence (PubMed): 19881549
Leads to: step 50, step 52

(52)
Reaction: Erk1-2 [cytoplasm] → Erk1-2-active (MAPK3) {active}
Catalysed by: HGF(dimer)/MET(dimer)/GAB1/SHP2 {active} [integral to membrane]
Evidence (PubMed): 11046147, 10871282
Leads to: step 82, step 83, step 84, step 80, step 85

(53) Complex assembly
Reaction: CRKL + HGF(dimer)/MET(dimer)/GAB1 {active, form 2} [integral to membrane] → HGF(dimer)/MET(dimer)/GAB1/CRKL {active} [integral to membrane]
Where:
  HGF(dimer)/MET(dimer)/GAB1/CRKL {active} = complex of GAB1 {O4'-phospho-L-tyrosine at 407, O4'-phospho-L-tyrosine at 447, O4'-phospho-L-tyrosine at 472, O4'-phospho-L-tyrosine at 589, O4'-phospho-L-tyrosine at 627, O4'-phospho-L-tyrosine at 659}, CRKL, 2 MET receptor Beta {O4'-phospho-L-tyrosine at 1003, O4'-phospho-L-tyrosine at 1234, O4'-phospho-L-tyrosine at 1235, O4'-phospho-L-tyrosine at 1349, O4'-phospho-L-tyrosine at 1356}, 2 HGF alpha, MET receptor Alpha, MET receptor Alpha, 2 HGF beta
Evidence (PubMed): 9591773, 10753869
Leads to: step 54

(54)
Reaction: C3G (RAPGEF1) → C3G (RAPGEF1) {active}
Location: cytoplasm
Catalysed by: HGF(dimer)/MET(dimer)/GAB1/CRKL {active} [integral to membrane]
Evidence (PubMed): 9591773, 10753869
Leads to: step 55

(55)
Reaction: RAP1/GDP {inactive} + GTP → GDP + Rap1/GTP {active}
Catalysed by: C3G (RAPGEF1) {active} [cytoplasm]
Where:
  RAP1/GDP {inactive} = complex of GDP, RAP1
  RAP1 = any of RAP1B, RAP1A
  Rap1/GTP {active} = complex of RAP1, GTP
Evidence (PubMed): 18346875, 10753869

(56) Complex assembly
Reaction: Crk [cytoplasm] + HGF(dimer)/MET(dimer)/GAB1 {active, form 2} [integral to membrane] → HGF(dimer)/MET(dimer)/GAB1/CRK {active} [integral to membrane]
Where:
  HGF(dimer)/MET(dimer)/GAB1/CRK {active} = complex of GAB1 {O4'-phospho-L-tyrosine at 407, O4'-phospho-L-tyrosine at 447, O4'-phospho-L-tyrosine at 472, O4'-phospho-L-tyrosine at 589, O4'-phospho-L-tyrosine at 627, O4'-phospho-L-tyrosine at 659}, 2 MET receptor Beta {O4'-phospho-L-tyrosine at 1003, O4'-phospho-L-tyrosine at 1234, O4'-phospho-L-tyrosine at 1235, O4'-phospho-L-tyrosine at 1349, O4'-phospho-L-tyrosine at 1356}, 2 HGF alpha, Crk, MET receptor Alpha, MET receptor Alpha, 2 HGF beta
Evidence (PubMed): 19881549, 12138161, 11146548
Leads to: step 57

(57) Transport with reaction
Reaction: Jnk1 (MAPK8) [cytoplasm] → Jnk1 (MAPK8) {active, O-phospho-L-threonine at 183, O4'-phospho-L-tyrosine at 185} [nucleus]
Catalysed by: HGF(dimer)/MET(dimer)/GAB1/CRK {active} [integral to membrane]
Evidence (PubMed): 11146548, 10618718
Leads to: step 71

(58) Complex assembly
Reaction: PAK4 + HGF(dimer)/MET(dimer)/GAB1 {active, form 2} [integral to membrane] → HGF(dimer)/MET(dimer)/GAB1/PAK4 {active} [integral to membrane]
Where:
  HGF(dimer)/MET(dimer)/GAB1/PAK4 {active} = complex of GAB1 {O4'-phospho-L-tyrosine at 407, O4'-phospho-L-tyrosine at 447, O4'-phospho-L-tyrosine at 472, O4'-phospho-L-tyrosine at 589, O4'-phospho-L-tyrosine at 627, O4'-phospho-L-tyrosine at 659}, PAK4, 2 MET receptor Beta {O4'-phospho-L-tyrosine at 1003, O4'-phospho-L-tyrosine at 1234, O4'-phospho-L-tyrosine at 1235, O4'-phospho-L-tyrosine at 1349, O4'-phospho-L-tyrosine at 1356}, 2 HGF alpha, MET receptor Alpha, MET receptor Alpha, 2 HGF beta
Evidence (PubMed): 12244132, 19289496

(59)
Reaction: PLCgamma1 (PLCG1) → PLCgamma1 (PLCG1) {active}
Location: cytoplasm
Catalysed by: HGF(dimer)/MET(dimer)/GAB1 {active, form 2} [integral to membrane]
Evidence (PubMed): 10734310, 7513258, 9681449

(60) Complex assembly
Reaction: ASEF (ARHGEF4) + APC → APC/ASEF {active}
Catalysed by: PI-3-4-5-P3 [plasma membrane]
Where:
  APC/ASEF {active} = complex of ASEF (ARHGEF4) {active}, APC
Evidence (PubMed): 19525225
Leads to: step 61

(61)
Reaction: RAC1/GDP {inactive, form 1} + GTP → RAC1/GTP {active, form 1} [plasma membrane] + GDP
Catalysed by: APC/ASEF {active}
Where:
  RAC1/GDP {inactive, form 1} = complex of Rac1, GDP
  RAC1/GTP {active, form 1} = complex of Rac1, GTP
Evidence (PubMed): 19525225
Leads to: step 72, step 73, step 68, step 74, positive regulation of NF-kappaB transcription factor activity, lamellipodium assembly

(62)
Reaction: PDK1 (PDPK1) → PDK1 (PDPK1) {active}
Location: plasma membrane
Catalysed by: PI-3-4-5-P3
Leads to: step 63

(63)
Reaction: AKT1-2 → AKT1-2-active {active} [cytoplasm]
Catalysed by: PDK1 (PDPK1) {active} [plasma membrane]
Where:
  AKT1-2 = any of Akt1, AKT2
  AKT1-2-active {active} = any of Akt1 {active, O-phospho-L-threonine at 308}, AKT2 {active, O-phospho-L-threonine at 309}
Evidence (PubMed): 11134526, 10679787
Leads to: step 64, step 66

(64) Complex assembly
Reaction: mTORC1/PRAS40/DEPTOR {inactive, form 2} [perinuclear region of cytoplasm] → DEPTOR {phosphorylated residue} + PRAS40 (AKT1S1) {O-phospho-L-threonine at 246} + mTORC1 {active}
Catalysed by: AKT1-2-active {active} [cytoplasm]
Where:
  mTORC1/PRAS40/DEPTOR {inactive, form 2} = complex of DEPTOR, mTOR, GBL (MLST8), Raptor (RPTOR), PRAS40 (AKT1S1)
  mTORC1 {active} = complex of mTOR, GBL (MLST8), Raptor (RPTOR)
Evidence (PubMed): 11352916, 17329361
Leads to: step 65

(65)
Reaction: 4E-BP1/eIF4E {inactive, form 2} → 4E-BP1/eIF4E {inactive, form 1}
Catalysed by: mTORC1 {active}
Where:
  4E-BP1/eIF4E {inactive, form 2} = complex of eIF4E, 4E-BP1 (EIF4EBP1)
  4E-BP1/eIF4E {inactive, form 1} = complex of eIF4E, 4E-BP1 (EIF4EBP1) {inactive, O-phospho-L-threonine at 37, O-phospho-L-threonine at 46}
Evidence (PubMed): 17329361
Leads to: translational initiation

(66)
Reaction: BAD → BAD {inactive, O-phospho-L-serine at 112, O-phospho-L-serine at 136}
Location: cytoplasm
Catalysed by: AKT1-2-active {active}
Evidence (PubMed): 10516287, 15452053, 11438654
Leads to: apoptosis

(67)
Reaction: RAC1/GDP {inactive, form 1} + GTP → RAC1/GTP {active, form 1} [plasma membrane] + GDP
Catalysed by: PI3K {active, form 1} [plasma membrane]
Evidence (PubMed): 15494312, 10793146, 17682062
Leads to: step 72, step 73, step 68, step 74, positive regulation of NF-kappaB transcription factor activity, lamellipodium assembly

(68)
Reaction: MEKK1 (MAP3K1) → MEKK1 (MAP3K1) {active, O-phospho-L-threonine at 1400, O-phospho-L-threonine at 1412}
Catalysed by: RAC1/GTP {active, form 1} [plasma membrane]
Evidence (PubMed): 9487126
Leads to: step 69

(69)
Reaction: MKK4 (MAP2K4) → MKK4 (MAP2K4) {active, O-phospho-L-serine at 257, O-phospho-L-threonine at 261}
Location: cytoplasm
Catalysed by: MEKK1 (MAP3K1) {active, O-phospho-L-threonine at 1400, O-phospho-L-threonine at 1412}
Evidence (PubMed): 9487126
Leads to: step 70

(70) Transport with reaction
Reaction: Jnk1 (MAPK8) [cytoplasm] → Jnk1 (MAPK8) {active, O-phospho-L-threonine at 183, O4'-phospho-L-tyrosine at 185} [nucleus]
Catalysed by: MKK4 (MAP2K4) {active, O-phospho-L-serine at 257, O-phospho-L-threonine at 261} [cytoplasm]
Evidence (PubMed): 9487126
Leads to: step 71

(71)
Reaction: Jun → Jun {active, O-phospho-L-serine at 63, O-phospho-L-serine at 73}
Location: nucleus
Catalysed by: Jnk1 (MAPK8) {active, O-phospho-L-threonine at 183, O4'-phospho-L-tyrosine at 185}
Evidence (PubMed): 10713700, 9487126, 9184210, 17055484

(72)
Reaction: PAK2 → PAK2 {active, O-phospho-L-serine at 192, O-phospho-L-serine at 197}
Catalysed by: RAC1/GTP {active, form 1} [plasma membrane]
Evidence (PubMed): 19628037

(73)
Reaction: PAK1 → PAK1 {active, O-phospho-L-serine at 199, O-phospho-L-serine at 204}
Catalysed by: RAC1/GTP {active, form 1} [plasma membrane]
Evidence (PubMed): 10793146, 19628037

(74)
Reaction: RhoA/GDP {inactive} + GTP → RhoA/GTP {active} + GDP
Catalysed by: PI3K {active, form 1} [plasma membrane]
Inhibited by: RAC1/GTP {active, form 1} [plasma membrane]
Where:
  RhoA/GDP {inactive} = complex of GDP, RHOA
  RhoA/GTP {active} = complex of GTP, RHOA
Evidence (PubMed): 12802068

(75)
Reaction: ARF6/GDP {inactive, form 1} + GTP → Arf6/GTP {active} + GDP
Catalysed by: PI3K {active, form 1} [plasma membrane]
Where:
  ARF6/GDP {inactive, form 1} = complex of Arf6, GDP
  Arf6/GTP {active} = complex of Arf6, GTP
Evidence (PubMed): 12894582, 11532961, 17363898
Leads to: step 76

(76) Complex assembly
Inputs: Arf6/GTP {active}

(77)
Reaction: RAF1 → RAF1 {active, O-phospho-L-threonine at 269, O-phospho-L-serine at 338}
Location: cytoplasm
Catalysed by: HRAS/GTP {active} [plasma membrane]
Evidence (PubMed): 11948414
Leads to: step 78, positive regulation of NF-kappaB transcription factor activity

(78)
Reaction: MEK1-2 → MEK1-2-active (MAP2K1) {active}
Location: cytoplasm
Catalysed by: RAF1 {active, O-phospho-L-threonine at 269, O-phospho-L-serine at 338}
Where:
  MEK1-2 = any of MEK1 (MAP2K1), MEK2 (MAP2K2)
  MEK1-2-active (MAP2K1) {active} = any of MEK1 (MAP2K1) {O-phospho-L-serine at 218, O-phospho-L-serine at 222}, MEK2 (MAP2K2) {O-phospho-L-serine at 222, O-phospho-L-serine at 226}
Evidence (PubMed): 8607979, 11948414
Leads to: step 79

(79)
Reaction: Erk1-2 [cytoplasm] → Erk1-2-active (MAPK3) {active}
Catalysed by: MEK1-2-active (MAP2K1) {active} [cytoplasm]
Evidence (PubMed): 11118451, 11948414
Leads to: step 82, step 83, step 84, step 80, step 85

(80) Gene expression
Product: EGR1
Location: nucleus
Positive regulators: Erk1-2-active (MAPK3) {active}
Inhibited by: SNAIL (SNAI1)
Evidence (PubMed): 16858414
Leads to: step 81

(81) Gene expression
Product: SNAIL (SNAI1)
Positive regulators: EGR1 [nucleus]
Evidence (PubMed): 16858414
Leads to: step 80

(82)
Reaction: paxillin (PXN) → paxillin (PXN) {O-phospho-L-serine at 83} [focal adhesion]
Catalysed by: Erk1-2-active (MAPK3) {active}
Evidence (PubMed): 15494312, 11784715

(83)
Reaction: FAK (PTK2) → FAK (PTK2) {O4'-phospho-L-tyrosine at 925}
Catalysed by: Erk1-2-active (MAPK3) {active} | paxillin (PXN) {O4'-phospho-L-tyrosine at 18} | paxillin (PXN) {O-phospho-L-serine at 83}
Evidence (PubMed): 19272169, 14636584

(84)
Reaction: HGF(dimer)/MET(dimer)/GAB1 {active, form 2} → HGF(dimer)/MET(dimer)/GAB1 {active, form 1}
Location: integral to membrane
Catalysed by: Erk1-2-active (MAPK3) {active}
Where:
  HGF(dimer)/MET(dimer)/GAB1 {active, form 1} = complex of GAB1 {O-phospho-L-threonine, O4'-phospho-L-tyrosine at 407, O4'-phospho-L-tyrosine at 447, O4'-phospho-L-tyrosine at 472, O4'-phospho-L-tyrosine at 589, O4'-phospho-L-tyrosine at 627, O4'-phospho-L-tyrosine at 659}, 2 MET receptor Beta {O4'-phospho-L-tyrosine at 1003, O4'-phospho-L-tyrosine at 1234, O4'-phospho-L-tyrosine at 1235, O4'-phospho-L-tyrosine at 1349, O4'-phospho-L-tyrosine at 1356}, 2 HGF alpha, MET receptor Alpha, MET receptor Alpha, 2 HGF beta
Evidence (PubMed): 11445578

(85)
Reaction: ETS1 → ETS1 {active, O-phospho-L-threonine at 38}
Location: nucleus
Catalysed by: Erk1-2-active (MAPK3) {active}
Evidence (PubMed): 11948414

(86)
Reaction: RIN2 → RIN2 {active}
Catalysed by: HRAS/GTP {active} [plasma membrane]
Evidence (PubMed): 16423831
Leads to: step 87

(87)
Reaction: RAB5/GDP {inactive} + GTP → RAB5/GTP {active, form 1} + GDP
Catalysed by: RIN2 {active}
Where:
  RAB5/GDP {inactive} = complex of GDP, RAB5 (RAB5A)
  RAB5/GTP {active, form 1} = complex of RAB5 (RAB5A), GTP
Evidence (PubMed): 16423831
Leads to: step 88

(88) Transport with reaction
Reaction: E-cadherin/beta catenin/alpha catenin {active} [cell-cell junction] → E-cadherin/beta catenin/alpha catenin {inactive} [endosome]
Catalysed by: RAB5/GTP {active, form 1}
Positive regulators: the process receptor internalization
Where:
  E-cadherin/beta catenin/alpha catenin {active} = complex of E-cadherin (CDH1), alpha catenin (CTNNA1), beta catenin (CTNNB1)
  E-cadherin/beta catenin/alpha catenin {inactive} = complex of E-cadherin (CDH1), alpha catenin (CTNNA1), beta catenin (CTNNB1)
Evidence (PubMed): 16423831, 12802068

Members (80): AKT1, AKT1S1, AKT2, APC, ARF6, ARHGEF4, BAD, BCAR1, CBL, CDC42, CDH1, CRK, CRKL, CTNNA1, CTNNB1, DEPTOR, EGR1, EIF4E, EIF4EBP1, EPS15, ETS1, F2RL2, GAB1, GAB2, GRB2, HGF, HGS, HRAS, INPPL1, JUN, KPNB1, MAP2K1, MAP2K2, MAP2K4, MAP3K1, MAPK1, MAPK3, MAPK8, MET, MLST8, MTOR, MUC20, NCK1, NCK2, NUMB, O00145, PAK1, PAK2, PAK4, PARD6A, PDPK1, PIK3CA, PIK3R1, PLCG1, PRKCI, PRKCZ, PTK2, PTPN1, PTPN11, PTPN2, PTPRJ, PXN, RAB5A, RAC1, RAF1, RANBP10, RANBP9, RAP1A, RAP1B, RAPGEF1, RHOA, RIN2, RPTOR, SH3GL2, SH3KBP1, SHC1, SNAI1, SOS1, SRC, WASL